Xanthone Biosynthesis (MetaCyc pathway class)

ModelSEED biochemistry holds 16 reactions in this class.

Broader classes: Secondary Metabolite Biosynthesis

Pathways whose reactions all fall in this class (7):
- benzoate degradation II (aerobic and anaerobic) (1 reactions)
- benzoyl-CoA biosynthesis (3 reactions)
- hyperxanthone E biosynthesis (7 reactions)
- superpathway of tetrahydroxyxanthone biosynthesis (10 reactions)
- tetrahydroxyxanthone biosynthesis (from 3-hydroxybenzoate) (5 reactions)
- tetrahydroxyxanthone biosynthesis (from benzoate) (5 reactions)
- trans-cinnamoyl-CoA biosynthesis (2 reactions)